Vmn1r7 (MGI:MGI:2159467)
GO-CAM causal activity model. Organism: Mus musculus.

Annotated activities:
- Vmn1r7 acts causally upstream of or within response to pheromone [PMID 11802169]
- Vmn1r7 has pheromone binding [PMID 11802169]
- Vmn1r7 has pheromone receptor activity [PMID 11802169]
Other statements:
- Vmn1r7 (located in plasma membrane) [PMID 11802169]